Norgestrel
Rattus norvegicus, Comparative Toxicogenomics Database, MeSH D009644

Norgestrel results in increased activity of protein:
- Esr1 (PMID 11750080)
